Defective ABCA3 causes SMDP3

Organism: Homo sapiens
Source: Reactome R-HSA-5688399

ATP-binding cassette sub-family A member 3 (ABCA3) plays an important role in the formation of pulmonary surfactant, probably by transporting phospholipids such as phosphatidylcholine (PC) and phosphatidylglycerol (PG) from the ER membrane to lamellar bodies (LBs). PC and PG are the major phospholipid constituents of pulmonary surfactant. LBs are the surfactant storage organelles of type II epithelial cells from where phospholipids can be secreted together with surfactant proteins (SFTPs) into the alveolar airspace. Defects in ABCA3 can cause pulmonary surfactant metabolism dysfunction type 3 (SMDP3; MIM:610921), resulting in respiratory distress in newborns and interstitial lung disease (ILD) in children (Whitsett et al. 2015).
PMID: 25621661

Parent pathway: Diseases associated with surfactant metabolism

Steps:

Step 1. Defective ABCA3 does not transport PC, PG from ER membrane to lamellar body
Failed reaction: it does not take place, and no products form. Normal inputs: PC, PG [endoplasmic reticulum membrane] + H2O [cytosol] + ATP [cytosol]
Defective catalyst: ABCA3 mutants [lamellar body membrane], lacking its normal lipid carrier activity
ATP-binding cassette sub-family A member 3 (ABCA3) plays an important role in the formation of pulmonary surfactant, probably by transporting phospholipids such as phosphatidylcholine (PC) and phosphatidylglycerol (PG) from the ER membrane to lamellar bodies (LBs). PC and PG are the major phospholipid constituents of pulmonary surfactant. LBs are the surfactant storage organelles of type II epithelial cells from where phospholipids can be secreted together with surfactant proteins (SFTPs) into the alveolar airspace. Defects in ABCA3 can cause pulmonary surfactant metabolism dysfunction type 3 (SMDP3; MIM:610921), resulting in respiratory distress in newborns and interstitial lung disease (ILD) in children. Mutations in ABCA3 that affect its transport function include E292V, N568D, E690K and T1114M (Shulenin et al. 2004, Matsumara et al. 2006, 2008, Kaltenborn et al. 2012).
Where:
  PC, PG = any of PC, PG
  PC = 1,2-diacyl-sn-glycero-3-phosphocholine
  PG = 1,2-diacyl-sn-glycero-3-phospho-(1'-sn-glycerol)(1-)
  ABCA3 mutants = any of ABCA3 E292V, ABCA3 E690K, ABCA3 N568D, ABCA3 T1114M
PMID: 16959783, 15044640, 18676873, 22434821

Genes (1): ABCA3